RPL23AP42 (Homo sapiens): relations recorded in Comparative Toxicogenomics Database
Gene-to-gene relations here were derived automatically, often by joining two papers through a shared chemical. They need not mean that one gene acts on the other.

RPL23AP42 has its expression controlled by NAT10 [PMID 35877022].
RPL23AP42 is affected by chloropicrin [PMID 26352163]; copper(II) sulfate [PMID 19549813].